A KEGG ortholog group

## Pathways
  Apoptosis (map04210)
  IgSF CAM signaling (map04517)
  Cytoskeleton in muscle cells (map04820)

## Diseases
  Hereditary spastic paraplegia (H00266)
  Early infantile epileptic encephalopathy (H00606)
  Distal hereditary motor neuropathies (H00856)
  Developmental delay with or without epilepsy (H02989)

## Functional classification
  KEGG Orthology (KO) > Brite Hierarchies > Protein families: signaling and cellular processes > Cytoskeleton proteins
  Cytoskeleton proteins > Eukaryotic cytoskeleton proteins > Actin filaments / Microfilaments > Actin-binding proteins > Cross-linking proteins
  Cytoskeleton proteins > Eukaryotic cytoskeleton proteins > Intermediate filaments > Intermediate filament-binding proteins

The ortholog described above: spectrin alpha, non-erythrocytic (fodrin)
KEGG ortholog K06114
Symbol: SPTAN

## Genes in model organisms
  Homo sapiens (human): SPTAN1
  Mus musculus (house mouse): Sptan1
  Drosophila melanogaster (fruit fly): alpha-Spec
  Caenorhabditis elegans (nematode): spc-1
  Rattus norvegicus (rat): Sptan1
  Danio rerio (zebrafish): sptan1

## Cross-references
  GO: 0008091

## References
  Moon RT and McMahon AP. Generation of diversity in nonerythroid spectrins. Multiple polypeptides are predicted by sequence analysis of cDNAs encompassing the coding region of human nonerythroid alpha-spectrin. J Biol Chem 265:4427-33 (1990) PMID:2307671
